Pathway: UMP biosynthesis via de novo pathway
Organism: Yersinia pestis

Class: Pyrimidine metabolism

Sub-pathway: (S)-dihydroorotate from bicarbonate
Step 1 of 3: Carbamoyl phosphate synthase small chain, gene carA (YPO0481), UniProt Q8ZIL5, EC 6.3.5.5
  hydrogencarbonate + L-glutamine + 2 ATP + H2O = carbamoyl phosphate + L-glutamate + 2 ADP + phosphate + 2 H(+) [RHEA:18633]
  L-glutamine + H2O = L-glutamate + NH4(+) [RHEA:15889]
  Function: Small subunit of the glutamine-dependent carbamoyl phosphate synthetase (CPSase). CPSase catalyzes the formation of carbamoyl phosphate from the ammonia moiety of glutamine, carbonate, and phosphate donated by ATP, constituting the first step of 2 biosynthetic pathways, one leading to arginine and/or urea and the other to pyrimidine nucleotides. The small subunit (glutamine amidotransferase) binds and cleaves glutamine to supply the large subunit with the substrate ammonia.
  Evidence for the pathway: by sequence model
Step 1 of 3: Carbamoyl phosphate synthase large chain, gene carB (YPO0482), UniProt Q8ZIL4, EC 6.3.4.16, 6.3.5.5
  hydrogencarbonate + L-glutamine + 2 ATP + H2O = carbamoyl phosphate + L-glutamate + 2 ADP + phosphate + 2 H(+) [RHEA:18633]
  hydrogencarbonate + NH4(+) + 2 ATP = carbamoyl phosphate + 2 ADP + phosphate + 2 H(+) [RHEA:18029]
  Cofactors: Mg(2+), Mn(2+)
  Evidence for the pathway: by sequence model
Step 2 of 3: Aspartate carbamoyltransferase catalytic subunit, gene pyrB (YPO3588), UniProt Q8ZB39, EC 2.1.3.2
  carbamoyl phosphate + L-aspartate = N-carbamoyl-L-aspartate + phosphate + H(+) [RHEA:20013]
  Function: Catalyzes the condensation of carbamoyl phosphate and aspartate to form carbamoyl aspartate and inorganic phosphate, the committed step in the de novo pyrimidine nucleotide biosynthesis pathway.
  Evidence for the pathway: by sequence model
Step 3 of 3: Dihydroorotase, gene pyrC (YPO1587), UniProt Q8ZFU4, EC 3.5.2.3
  (S)-dihydroorotate + H2O = N-carbamoyl-L-aspartate + H(+) [RHEA:24296]
  Cofactors: Zn(2+)
  Evidence for the pathway: by sequence model

Sub-pathway: orotate from (S)-dihydroorotate (quinone route)
Step 1 of 1: Dihydroorotate dehydrogenase (quinone), gene pyrD (YPO1415), UniProt Q8ZG91, EC 1.3.5.2
  (S)-dihydroorotate + a quinone = orotate + a quinol [RHEA:30187]
  Cofactors: FMN
  Location: Cell membrane; Peripheral membrane protein
  Function: Catalyzes the conversion of dihydroorotate to orotate with quinone as electron acceptor.
  Evidence for the pathway: by sequence model

Sub-pathway: UMP from orotate
Step 1 of 2: Orotate phosphoribosyltransferase, gene pyrE (YPO0045), UniProt Q8ZJP7, EC 2.4.2.10
  orotidine 5'-phosphate + diphosphate = orotate + 5-phospho-alpha-D-ribose 1-diphosphate [RHEA:10380]
  Cofactors: Mg(2+)
  Evidence for the pathway: by sequence model
Step 2 of 2: Orotidine 5'-phosphate decarboxylase, gene pyrF (YPO2227), UniProt P58644, EC 4.1.1.23
  orotidine 5'-phosphate + H(+) = UMP + CO2 [RHEA:11596]
  Function: Catalyzes the decarboxylation of orotidine 5'-monophosphate (OMP) to uridine 5'-monophosphate (UMP).
  Evidence for the pathway: by sequence model
